microRNA: mmu-miR-466l-5p
Species: Mus musculus
Database: miRTarBase
Content: experimentally tested microRNA to target interactions; genes are those of the organism named

Weak evidence from HITS-CLIP, PMID 19536157 (55):
- Pcdh17 (protocadherin 17)
- Reps2 (RALBP1 associated Eps domain containing protein 2)
- Ptpre (protein tyrosine phosphatase receptor type E)
- Hoxc8 (homeobox C8)
- Eogt (EGF domain specific O-linked N-acetylglucosamine transferase)
- Rab3c (RAB3C, member RAS oncogene family)
- Tns4 (tensin 4)
- Mrgpre (MAS-related GPR, member E)
- Acsm2 (acyl-CoA synthetase medium-chain family member 2)
- Zfand2a (zinc finger, AN1-type domain 2A)
- Zfp488 (zinc finger protein 488)
- Rorb (RAR-related orphan receptor beta)
- Adamts14 (ADAM metallopeptidase with thrombospondin type 1 motif 14)
- Adgra1 (adhesion G protein-coupled receptor A1)
- Clec7a (C-type lectin domain family 7, member a)
- Rassf2 (Ras association (RalGDS/AF-6) domain family member 2)
- Nr4a2 (nuclear receptor subfamily 4, group A, member 2)
- Tacr1 (tachykinin receptor 1)
- Rab11fip1 (RAB11 family interacting protein 1 (class I))
- Sfrp1 (secreted frizzled-related protein 1)
- Xpr1 (xenotropic and polytropic retrovirus receptor 1)
- Stk10 (serine/threonine kinase 10)
- Steap2 (six transmembrane epithelial antigen of prostate 2)
- Slc31a2 (solute carrier family 31, member 2)
- Ssr1 (signal sequence receptor, alpha)
- Ca10 (carbonic anhydrase 10)
- Uncx (UNC homeobox)
- Prelid3a (PRELI domain containing 3A)
- Lpp (LIM domain containing preferred translocation partner in lipoma)
- Cd33 (CD33 molecule)
- Phactr3 (phosphatase and actin regulator 3)
- Gna13 (guanine nucleotide binding protein, alpha 13)
- Zfp39 (zinc finger protein 39)
- Psd3 (pleckstrin and Sec7 domain containing 3)
- Tbx15 (T-box 15)
- Znrf3 (zinc and ring finger 3)
- Vps37a (vacuolar protein sorting 37A)
- Slc7a1 (solute carrier family 7 (cationic amino acid transporter, y+ system), member 1)
- D630045J12Rik (RIKEN cDNA D630045J12 gene)
- Kcnc1 (potassium voltage gated channel, Shaw-related subfamily, member 1)
- Napb (N-ethylmaleimide sensitive fusion protein attachment protein beta)
- Rara (retinoic acid receptor, alpha)
- Pirt (phosphoinositide-interacting regulator of transient receptor potential channels)
- Trp53i11 (transformation related protein 53 inducible protein 11)
- Magee2 (MAGE family member E2)
- Iffo2 (intermediate filament family orphan 2)
- Slc22a8 (solute carrier family 22 (organic anion transporter), member 8)
- Efcab14 (EF-hand calcium binding domain 14)
- Pik3r5 (phosphoinositide-3-kinase regulatory subunit 5)
- Lhx6 (LIM homeobox protein 6)
- Ptprb (protein tyrosine phosphatase receptor type B)
- Prex2 (phosphatidylinositol-3,4,5-trisphosphate-dependent Rac exchange factor 2)
- Adra1b (adrenergic receptor, alpha 1b)
- Shisa6 (shisa family member 6)
- Tspan18 (tetraspanin 18)

Weak evidence from HITS-CLIP, PMID 21258322 (52):
- Foxk1 (forkhead box K1)
- Fsd1l (fibronectin type III and SPRY domain containing 1-like)
- Sike1 (suppressor of IKBKE 1)
- Sema6a (sema domain, transmembrane domain (TM), and cytoplasmic domain, (semaphorin) 6A)
- Mylk4 (myosin light chain kinase family, member 4)
- Slc5a8 (solute carrier family 5 (iodide transporter), member 8)
- Rab9b (RAB9B, member RAS oncogene family)
- Nfat5 (nuclear factor of activated T cells 5)
- Tmem132b (transmembrane protein 132B)
- Ly96 (lymphocyte antigen 96)
- Fam107a (family with sequence similarity 107, member A)
- Asxl2 (ASXL transcriptional regulator 2)
- Pstpip2 (proline-serine-threonine phosphatase-interacting protein 2)
- Baz2b (bromodomain adjacent to zinc finger domain, 2B)
- Nbeal1 (neurobeachin like 1)
- Kcnip3 (Kv channel interacting protein 3, calsenilin)
- Neurod2 (neurogenic differentiation 2)
- Mbnl3 (muscleblind like splicing factor 3)
- Aptx (aprataxin)
- Snap25 (synaptosomal-associated protein 25)
- Dzank1 (double zinc ribbon and ankyrin repeat domains 1)
- Gdpgp1 (GDP-D-glucose phosphorylase 1)
- Jarid2 (jumonji and AT-rich interaction domain containing 2)
- Tmem236 (transmembrane protein 236)
- Tyw3 (tRNA-yW synthesizing protein 3 homolog (S. cerevisiae))
- Tmod2 (tropomodulin 2)
- Tgfb2 (transforming growth factor, beta 2)
- Ascl4 (achaete-scute family bHLH transcription factor 4)
- Snap23 (synaptosomal-associated protein 23)
- Samd7 (sterile alpha motif domain containing 7)
- 4921509C19Rik (RIKEN cDNA 4921509C19 gene)
- Ubtf (upstream binding transcription factor, RNA polymerase I)
- Snai2 (snail family zinc finger 2)
- Epas1 (endothelial PAS domain protein 1)
- Acot2 (acyl-CoA thioesterase 2)
- Ncam1 (neural cell adhesion molecule 1)
- Insig2 (insulin induced gene 2)
- Commd7 (COMM domain containing 7)
- Lcp2 (lymphocyte cytosolic protein 2)
- Psd2 (pleckstrin and Sec7 domain containing 2)
- Dmd (dystrophin, muscular dystrophy)
- St18 (suppression of tumorigenicity 18)
- Iqgap2 (IQ motif containing GTPase activating protein 2)
- Zfp92 (zinc finger protein 92)
- Bend3 (BEN domain containing 3)
- Lrrc32 (leucine rich repeat containing 32)
- Zfp607b (zinc finger protein 607B)
- Fbxl17 (F-box and leucine-rich repeat protein 17)
- Dhdh (dihydrodiol dehydrogenase)
- Vps33b (vacuolar protein sorting 33B)
- Trim65 (tripartite motif-containing 65)
- C5ar2 (complement component 5a receptor 2)

Weak evidence from HITS-CLIP, PMID 23142080 (29):
- Bnc2 (basonuclin zinc finger protein 2)
- Calcr (calcitonin receptor)
- Carnmt1 (carnosine N-methyltransferase 1)
- Cdk13 (cyclin dependent kinase 13)
- Ddx6 (DEAD-box helicase 6)
- Dgkg (diacylglycerol kinase, gamma)
- Egfl6 (EGF-like-domain, multiple 6)
- Epha4 (Eph receptor A4)
- Fblim1 (filamin binding LIM protein 1)
- Gm14326 (predicted gene 14326)
- Igsf11 (immunoglobulin superfamily, member 11)
- Lnpk (lunapark, ER junction formation factor)
- Mapkbp1 (mitogen-activated protein kinase binding protein 1)
- Mocs1 (molybdenum cofactor synthesis 1)
- Nab2 (Ngfi-A binding protein 2)
- Nedd4l (neural precursor cell expressed, developmentally down-regulated gene 4-like)
- Opcml (opioid binding protein/cell adhesion molecule-like)
- Pld5 (phospholipase D family member 5)
- Prdm12 (PR domain containing 12)
- Prss42 (serine protease 42)
- Rsph4a (radial spoke head 4 homolog A (Chlamydomonas))
- Smarca2 (SWI/SNF related BAF chromatin remodeling complex subunit ATPase 2)
- Sox1 (SRY (sex determining region Y)-box 1)
- Tbc1d30 (TBC1 domain family, member 30)
- Tmem245 (transmembrane protein 245)
- Vdr (vitamin D (1,25-dihydroxyvitamin D3) receptor)
- Xk (X-linked Kx blood group antigen, Kell and VPS13A binding protein)
- Zfhx3 (zinc finger homeobox 3)
- Zfp931 (zinc finger protein 931)

Weak evidence from HITS-CLIP, PMID 23597149 (155):
Rnasel, Prdm8, Itga9, Has2, Trpc7, Dnlz, Tacr2, Tmem47, Cntn3, Plcb1, Nkx2-9, Lin7a, Pappa2, Bend4, Casp8, Unc13b, Camk1d, Zfp449, Mapk11, Sp9, Nat8l, Slc6a6, Ppp1r16b, Thsd4, Zeb2,
Micall1, Atp2b3, Cd2ap, Epha7, Elovl6, Cdh12, Cer1, Zfp329, Runx1t1, Havcr2, Dhfr, Draxin, Asb13, Akap10, Nsun3, Cnih3, Srgap3, Bcl2l11, Ski, Kif1a, Snx12, Mon1b, Saa4, Ncan, Slc6a17,
Creg2, Nwd1, Ap1ar, Proser3, Slc39a14, Lifr, Barhl2, Slc1a2, Smo, Stxbp4, Zfp641, Gria3, Ceacam1, Slc25a21, Flrt1, Oxtr, Elfn1, Fbrs, Runx3, Chst2, L1cam, Npr3, Kcnj16, Cd4, Mdm2,
Tnfrsf13c, Grid1, Itga11, Cxcl15, Lrrn4cl, Ppp1r1c, Unc5d, Mcidas, Tmco1, Abcc9, Il18r1, Zscan29, Ifi44, Shroom3, Nab1, Rpusd2, Wdr46, Trpm3, Nmnat2, Gfra2, Gm4841, Cacna2d2, St8sia1, Mup18, Rfx3,
Slc25a12, Sim1, Unc93a, Cask, Grik3, Wrn, Mlec, Pcdh10, Hpca, Fam169b, Lrrc61, Adamts17, Dmrta1, Ly6g6c, Pclo, Pgm5, Bcl2, Iglon5, Igf2, Nrbp2, Ebf3, Stxbp5l, Cox15, Slc8a3, Tmem151b,
Gnal, Csf2ra, Slc8a1, Xrcc3, Zfp248, Map3k7, Ngfr, Wars2, Urb2, Sh2d2a, Pacsin2, Scd3, Dnase1l3, Lbp, Gm14137, Runx1, Frmd5, Man2a2, Prrc2b, Clvs1, Mafb, Kank2, Rhou, Supt7l, Dnaaf5,
Tfap2b, Ackr4, Podn, Syn3, Gatc

Weak evidence from HITS-CLIP, PMID 25083871 (115):
- Acss1 (acyl-CoA synthetase short-chain family member 1)
- Adarb2 (adenosine deaminase, RNA-specific, B2)
- Ado (2-aminoethanethiol dioxygenase)
- Akap7 (A kinase anchor protein 7)
- Ank2 (ankyrin 2, brain)
- Apba1 (amyloid beta precursor protein binding family A member 1)
- Aplnr (apelin receptor)
- Appl1 (adaptor protein, phosphotyrosine interaction, PH domain and leucine zipper containing 1)
- Asah2 (N-acylsphingosine amidohydrolase 2)
- Asap3 (ArfGAP with SH3 domain, ankyrin repeat and PH domain 3)
- Atxn1 (ataxin 1)
- B4galt6 (UDP-Gal:betaGlcNAc beta 1,4-galactosyltransferase, polypeptide 6)
- Bltp3b (bridge-like lipid transfer protein family member 3B)
- Calcoco1 (calcium binding and coiled coil domain 1)
- Cap2 (cyclase associated actin cytoskeleton regulatory protein 2)
- Ccdc85a (coiled-coil domain containing 85A)
- Ccna2 (cyclin A2)
- Ccpg1 (cell cycle progression 1)
- Cd1d1 (CD1d1 antigen)
- Cd274 (CD274 antigen)
- Cd28 (CD28 antigen)
- Cdh20 (cadherin 20)
- Cdk7 (cyclin dependent kinase 7)
- Cds2 (CDP-diacylglycerol synthase 2)
- Ceacam18 (CEA cell adhesion molecule 18)
- Chrnb4 (cholinergic receptor, nicotinic, beta polypeptide 4)
- Chrnd (cholinergic receptor, nicotinic, delta polypeptide)
- Cnksr2 (connector enhancer of kinase suppressor of Ras 2)
- Cradd (CASP2 and RIPK1 domain containing adaptor with death domain)
- D630003M21Rik (RIKEN cDNA D630003M21 gene)
- Drp2 (dystrophin related protein 2)
- E2f8 (E2F transcription factor 8)
- Ece1 (endothelin converting enzyme 1)
- Ehd3 (EH-domain containing 3)
- Ehhadh (enoyl-Coenzyme A, hydratase/3-hydroxyacyl Coenzyme A dehydrogenase)
- Entpd1 (ectonucleoside triphosphate diphosphohydrolase 1)
- Etv3 (ets variant 3)
- Evi2b (ecotropic viral integration site 2b)
- Fech (ferrochelatase)
- Flnb (filamin, beta)
- Frk (fyn-related kinase)
- Gabpb2 (GA repeat binding protein, beta 2)
- Gcnt4 (glucosaminyl (N-acetyl) transferase 4, core 2 (beta-1,6-N-acetylglucosaminyltransferase))
- Gfod1 (glucose-fructose oxidoreductase domain containing 1)
- Gfpt1 (glutamine fructose-6-phosphate transaminase 1)
- Gnb4 (guanine nucleotide binding protein (G protein), beta 4)
- Gramd1c (GRAM domain containing 1C)
- Greb1 (gene regulated by estrogen in breast cancer protein)
- Grk3 (G protein-coupled receptor kinase 3)
- Gtf2h2 (general transcription factor II H, polypeptide 2)
- Hif1an (hypoxia-inducible factor 1, alpha subunit inhibitor)
- Hspb7 (heat shock protein family B (small) member 7)
- Htt (huntingtin)
- Igf1r (insulin-like growth factor I receptor)
- Ildr2 (immunoglobulin-like domain containing receptor 2)
- Insr (insulin receptor)
- Kcnj1 (potassium inwardly-rectifying channel, subfamily J, member 1)
- Klhl13 (kelch-like 13)
- Klhl23 (kelch-like 23)
- Kmt5b (lysine methyltransferase 5B)
- Krt222 (keratin 222)
- Lrtm2 (leucine-rich repeats and transmembrane domains 2)
- Maf (MAF bZIP transcription factor)
- Man1c1 (mannosidase, alpha, class 1C, member 1)
- Mavs (mitochondrial antiviral signaling protein)
- Mfap3l (microfibrillar-associated protein 3-like)
- Ms4a5 (membrane-spanning 4-domains, subfamily A, member 5)
- Mtmr12 (myotubularin related protein 12)
- Muc13 (mucin 13, epithelial transmembrane)
- Nat8f2 (N-acetyltransferase 8 (GCN5-related) family member 2)
- Nat8f4 (N-acetyltransferase 8 (GCN5-related) family member 4)
- Neu1 (neuraminidase 1)
- Nfatc1 (nuclear factor of activated T cells, cytoplasmic, calcineurin dependent 1)
- Nid1 (nidogen 1)
- Nkap (NFKB activating protein)
- Nqo2 (N-ribosyldihydronicotinamide quinone reductase 2)
- Nxpe3 (neurexophilin and PC-esterase domain family, member 3)
- Oacyl (O-acyltransferase like)
- Onecut2 (one cut domain, family member 2)
- Oprm1 (opioid receptor, mu 1)
- Oxsm (3-oxoacyl-ACP synthase, mitochondrial)
- P4ha3 (procollagen-proline, 2-oxoglutarate 4-dioxygenase (proline 4-hydroxylase), alpha polypeptide III)
- Pdcd4 (programmed cell death 4)
- Pogk (pogo transposable element with KRAB domain)
- Prkcd (protein kinase C, delta)
- Prkci (protein kinase C, iota)
- Ptgdr (prostaglandin D receptor)
- Pura (purine rich element binding protein A)
- Rab6b (RAB6B, member RAS oncogene family)
- Rabgap1 (RAB GTPase activating protein 1)
- Rasa2 (RAS p21 protein activator 2)
- Rasal2 (RAS protein activator like 2)
- Rgs9bp (regulator of G-protein signalling 9 binding protein)
- Rhobtb1 (Rho-related BTB domain containing 1)
- Scn2a (sodium channel, voltage-gated, type II, alpha)
- Sema5a (sema domain, seven thrombospondin repeats (type 1 and type 1-like), transmembrane domain (TM) and short cytoplasmic domain, (semaphorin) 5A)
- Sema5b (sema domain, seven thrombospondin repeats (type 1 and type 1-like), transmembrane domain (TM) and short cytoplasmic domain, (semaphorin) 5B)
- Six4 (sine oculis-related homeobox 4)
- Slc17a5 (solute carrier family 17 (anion/sugar transporter), member 5)
- Slc24a2 (solute carrier family 24 (sodium/potassium/calcium exchanger), member 2)
- Slc30a10 (solute carrier family 30, member 10)
- Slc4a4 (solute carrier family 4 (anion exchanger), member 4)
- Smpd4 (sphingomyelin phosphodiesterase 4)
- Synj2bp (synaptojanin 2 binding protein)
- Syt15 (synaptotagmin XV)
- Tbx22 (T-box 22)
- Terf2ip (telomeric repeat binding factor 2, interacting protein)
- Tet2 (tet methylcytosine dioxygenase 2)
- Tiprl (TIP41, TOR signalling pathway regulator-like (S. cerevisiae))
- Tmem26 (transmembrane protein 26)
- Vsnl1 (visinin-like 1)
- Zfp46 (zinc finger protein 46)
- Zfp68 (zinc finger protein 68)
- Zfp691 (zinc finger protein 691)
- Zfp74 (zinc finger protein 74)
